bisperoxo(1,10-phenanthroline)oxovanadate(1-)
Mus musculus, Comparative Toxicogenomics Database, MeSH C102120

Bisperoxo(1,10-phenanthroline)oxovanadate(1-) results in increased expression of protein:
- Nos2 (PMID 11009089)
